Pathway: 4-amino-4-deoxy-beta-L-arabinose-lipid A biosynthesis
Organism: Salmonella gallinarum (strain 287/91 / NCTC 13346)

Class: Lipopolysaccharide metabolism

Member: Undecaprenyl phosphate-alpha-4-amino-4-deoxy-L-arabinose arabinosyl transferase, gene arnT (SG2330), UniProt B5RCC6, EC 2.4.2.43
  4-amino-4-deoxy-alpha-L-arabinopyranosyl di-trans,octa-cis-undecaprenyl phosphate + lipid IVA = lipid IIA + di-trans,octa-cis-undecaprenyl phosphate.
  Location: Cell inner membrane; Multi-pass membrane protein
  Function: Catalyzes the transfer of the L-Ara4N moiety of the glycolipid undecaprenyl phosphate-alpha-L-Ara4N to lipid A. The modified arabinose is attached to lipid A and is required for resistance to polymyxin and cationic antimicrobial peptides.
  Evidence for the pathway: by sequence model
